microRNA 342
KEGG ortholog K17132
Symbol: MIR342

Pathways:
  MicroRNAs in cancer (map05206)

Functional classification:
  KEGG Orthology (KO) > Brite Hierarchies > Protein families: signaling and cellular processes > Exosome
  KEGG Orthology (KO) > Brite Hierarchies > RNA family > Non-coding RNAs
  Exosome > Exosomal RNA > Exosomal RNA of breast milk
  Exosome > Exosomal RNA > Exosomal RNA of hepatic cancer cells
  Non-coding RNAs > Other eukaryotic RNA > Micro RNA

Genes in model organisms:
  Homo sapiens (human): MIR342
  Mus musculus (house mouse): Mir342
  Rattus norvegicus (rat): Mir342

References:
  Fourie NH et al. Elevated circulating miR-150 and miR-342-3p in patients with irritable bowel syndrome. Exp Mol Pathol 96:422-5 (2014) PMID:24768587
